Pathway: lipopolysaccharide biosynthesis
Organism: Laribacter hongkongensis (strain HLHK9)

Class: Bacterial outer membrane biogenesis

Member: 2-dehydro-3-deoxyphosphooctonate aldolase, gene kdsA (LHK_00546), UniProt C1DCC2, EC 2.5.1.55
  D-arabinose 5-phosphate + phosphoenolpyruvate + H2O = 3-deoxy-alpha-D-manno-2-octulosonate-8-phosphate + phosphate [RHEA:14053]
  Location: Cytoplasm
  Evidence for the pathway: by sequence model
